MDJ2 (SGD:S000005272)
GO-CAM causal activity model. Organism: Saccharomyces cerevisiae S288C.

Annotated activities:
- MDJ2 has ATPase activator activity; input SSC1 [direct assay: PMID 16027163]
- MDJ2 acts in protein import into mitochondrial matrix [genetic interaction: PMID 16027163]
Other statements:
- MDJ2 (located in mitochondrial inner membrane) [direct assay: PMID 9325105]
- MDJ2 (part of PAM complex, Tim23 associated import motor) [physical interaction: PMID 16027163]